PAU6 (SGD:S000005359)
Organism: Saccharomyces cerevisiae S288C
Type: Gene Ontology causal activity model

Annotated activities:
- PAU6 has no recorded molecular function [no data found: GO_REF:0000015]
- PAU6 has no recorded biological process [no data found: GO_REF:0000015]
Other statements:
- PAU6 (located in fungal-type vacuole) [high throughput direct assay: PMID 26928762]